MNXR170719: reaction in the MetaNetX namespace

Reaction: hexadecanoate + H(+) + 2-octadecanoyl-sn-glycero-3-phosphocholine = 1-hexadecanoyl-2-octadecanoyl-sn-glycero-3-phosphocholine + H2O
Mass and charge balanced.

The same reaction in each source database:
- Rhea 56436: 1-hexadecanoyl-2-octadecanoyl-sn-glycero-3-phosphocholine + H2O = 2-octadecanoyl-sn-glycero-3-phosphocholine + hexadecanoate + H(+)
